Organism: Drosophila melanogaster
Source: DroID transcription factor to gene interactions (part 1 of 2)

Targets from modENCODE-24-JAN-11 (5710):
CG13373, CG43366, CG6230, Naa20B, cd, ZnT77C, SecS, ens, CG2712, Drep2, ttv, Rrp46, Drsl1, CG7432, Cpsf6, CG17287, RhoGEF3, TrpRS-m, baz, CG15706, Droj2, prd, Jon65Aii, CycD, l(1)G0289,
FoxK, ND-51L2, fmt, ND-B12, fwe, Dlip1, SP555, orb, htt, RpS19a, cactin, FBgn0005630, CG5346, Mrm2, scat, ph-d, bocks, mtgo, CG5435, yrt, Grip75, Ugt35A1, mRpL10, Jhbp16, CG5781,
Neos, pav, CG6136, twy, Atet, Nup154, IFT52, Mal-A3, inaE, PGS1, capt, Ten-a, CG14313, CG10931, msb1l, CG32074, CG12730, stx, Psa, CG1910, Spt, retm, Alg3, Veneno, TBC1D16,
CG4546, CG7017, htl, Samuel, UQCR-Q, nocte, Ubc4, CG10804, CG12985, Phax, CG13531, Top3beta, CG10472, CG11125, CG34021, CG17145, Gs1, Zn72D, CG17612, hoe2, nahoda, CG13392, CG12560, CG34242, CG5180,
eya, Mi-2, CG6083, yata, PGAP1, Taf5, Sgs1, Csp, CG33003, CG8036, CG42633, alphaTub84D, CG30161, Atf3, CG15873, CG10041, Elo68alpha, CG4328, CG32462, CG9568, NimC2, PolE2, Orco, Orct, CG7328,
Cyp6v1, tal-3A, CG5535, spi, CG10359, CG17187, CG9890, CG14995, Pdk1, SPoCk, pasha, CG12054, CG13603, CG7488, CG11563, CG13337, CG7227, CG32369, scra, Ubi-p5E, NimC1, bchs, CG5758, FBgn0261613, Wdr62,
CG7058, Acn, Pex13, dysf, primo-1, CG15861, Alg7, Ork1, didum, CG12589, CG14803, Tg, Taf6, Ude, yellow-d, Nepl11, Dronc, MED14, velo, CG7903, Nup358, Schip1, CG13685, Rcd5, CG30105,
Swt1, Su(dx), CG9328, achi, ClC-a, shu, beg, Bub1, CG14024, CG33080, Uvrag, drl, MED25, CG17192, CG10470, dgo, indra, pan, Kank, CG32302, Glt, Synj, ETHR, CG17111, Sws1,
drongo, CG17660, cid, kin17, FBgn0025286, CG6276, ATPsynbetaL, CG15118, Mob2, MTF-1, dan, CG18048, CG34302, CG1360, FBgn0262735, dre4, CG5849, CG10492, GAPsec, CG5262, kumpel, Ppat-Dpck, Srrm1, CG13312, nwk,
CG13192, CG11695, CG11437, CG7335, CG13086, Tsp86D, FBgn0024977, ATPsyngamma, TAF1B, RIOK2, RtcB, FBgn0031781, Lamtor3, Ufsp1, Tsen15, Vha36-2, CG14561, Tbc1d22, Rgk1, ND-MNLL, CG10321, CG6951, CG31373, CG8516, Fit1,
Tace, alphaTub85E, CG14971, BORCS7, CG16710, CG42674, CG12056, CG12084, Df31, CG17068, Theg, Mys45A, Art9, Srp54, Fili, CG13005, Sgp, CG17118, CCT3, CG5418, Tsp42Er, CG9706, Npc2f, CG13380, dj-1beta,
uif, pkaap, List, RpL18, Mos, Flo2, CG6769, mthl1, CG31709, CG8004, FBgn0259700, CG42372, CG12863, ssp, Rab14, CG5214, mthl14, CG30383, tws, l(3)neo43, CG12259, CG1142, HDAC6, Polr2H, bon,
SAK, CG12134, Dnaaf3, PGRP-SB1, IFT46, HisT, Lsm12a, Eglp1, asrij, Polr3E, Tgs1, Dpit47, CAH1, Doc1, CG5708, CG6565, mad2, RpL28, CG34367, CIAPIN1, Ac13E, wcd, Naa20A, CG10116, Ald1,
Tim8, Nepl20, CG10646, MED31, tutl, Ncoa6, CG7290, Sec8, swm, IntS8, CG2004, SP1173, Rac2, Itpr, PNPase, lncRNA:CR32582, toe, CG17028, CG10418, CG13510, CG8833, spz3, Or94a, CG8372, Sqor,
Nle, CG33301, CG7024, CG15814, CG5235, AP-1sigma, pod1, CG18493, trx, Pak3, Vav, CG14641, ND-MWFE, bnb, Prp3, Cdk1, par-1, RanBP3, CadN, su(r), Strica, CG2915, Pgant6, CG4282, Gem2,
apt, slam, chb, Cht9, Zip42C.2, CG31546, Fst, dpa, Top3alpha, Myd88, CG17839, FBgn0004364, CG13607, CG34132, CalpB, CG2889, pHCl-2, CG11110, CBP, eIF3a, enc, Axud1, ppk18, gammaTub37C, Lmpt,
janA, cact, Def, term, yuri, FBgn0013984, ArfGAP3, Ucp4B, CG11777, Gadd45, CG31051, Alh, CG3803, CG5819, l(2)k10201, gw, alpha-Spec, nopo, NijB, CG6443, ND-15, Pglym87, Mad, CG9727, Pkg21D,
Nrx-IV, CG34125, Rab7, CG11842, Dh44, RPA1, CG6726, CG11583, Dcr-1, Phae1, CG9471, RhoGDI, Hibch, CG3744, CG6508, CG17260, CG16989, Nup35, CG10343, Arp5, Nop60B, CG6149, FBgn0037010, moi, Coa8,
CG4783, CG18788, CG5645, CG17575, Odc1, foxo, CG14671, CG32533, FBgn0027885, Map60, CG11723, Keap1, CG6980, Hmu, Ldsdh1, Tssk, BCAS2, CG10286, B52, Msh6, CG11504, CG5071, beat-Ia, CG6785, AnxB11,
Mgat3, Gmppb, Gcna, janB, CG15128, CG10748, Aldh7A1, pk, CG32772, SiaT, unk, Vps52, Patj, hh, JMJD7, CG6420, CG14777, twe, CG18808, spo, Setd3, l(3)05822, CG11593, cdm, Cpr100A,
CG14613, gro, Hf, Smurf, CG6094, eEF1gamma, PCID2, msi, CG11247, CSN8, CSN6, fz2, aop, Nplp4, NetA, slif, Obp56c, ago, CG11414, Pngl, beta4GalNAcTB, Pten, Apc, CG9109, CAH15,
U4-U6-60K, Pcif1, cutlet, ome, DEF8, cnn, Rpp14b, CG32816, FBgn0051210, nesd, Non1, tweek, Gpat4, jet, Elp5, Fit2, Su(var)2-10, AspRS, Fntb, robo1, CG16799, Tgt, Mettl2, CG10602, CG4666,
Rab26, CG31142, CG4338, SCaMC, CG6661, a6, IntS14, CG12769, mRpL19, Hao, Pfdn4, MFS14, Ltn1, gprs, stau, CG12851, l(1)G0469, Sptz, CG15653, CG32037, CG4836, Usp20-33, CG15602, CG10984, lmd,
CG32982, Idgf1, CG13096, Mes2, CG11889, CG1737, arm, GstT3, rib, TTLL3A, MAPk-Ak2, su(sable), mRpL51, stl, betaTub65B, Vha100-3, GckIII, CG16898, CG9775, RecQ5, Bdbt, CG5726, CG2852, Idh, GstT4,
rgr, nSMase, FBgn0053123, Dci, CG5103, kuz, Aos1, JhI-21, CG2200, Aatf, CG5986, asRNA:CR17025, CG12974, Paip2, vg, mam, hook, Bx, Mvd, CG7465, Rtnl1, CG8414, CG3690, obst-J, Mekk1,
olf413, RecQ4, CG4496, mth, Ate1, sturkopf, Aldh, CG11438, Acph-1, LManV, Mbs, Rgk2, Pldn, CG32795, BomS4, CG4629, eIF3h, CG16984, CG31248, Mad1, AgmNAT, mirr, FBgn0030737, luna, CG13931,
TBC1D23, Usp14, ERp44, spn-A, Mkk4, CG9175, CG14787, Cog4, smg, CG6607, FBgn0033342, Cox11, Zyx, sob, blot, Muc68D, CG2972, FBgn0037645, AIF, CG11313, tHMG1, Pgant5, Vajk1, Dab, CG7564,
BoYb, CG3168, Syx4, CG7536, Mnat9, CG6013, Lrt, CG10333, NP15.6, FBgn0265988, CG31233, ncm, CG6665, CG14414, CG32573, Naa30A, H2.0, CG1172, CG13455, Gs1l, CG14907, CG31131, Bcat, SmE, etaTry,
whd, capu, CG1571, CG4714, kat80, CG9515, CG42676, MCU, amd, pippin, eco, Su(var)205, Unc50, CG4278, CG43078, Vm32E, CG13511, FBgn0034732, Zip71B, CG14304, CG17572, p38a, Mnt, CG5863, CG12279,
Pdcd4, CG43338, RASSF8, SmydA-3, CG3906, blw, CG9799, Mp20, CG4911, sha, CG15237, Mco1, mRpS35, ro, TwdlW, IKKbeta, l(2)k09022, Coprox, Sec16, sky, CG4404, clu, CG8252, NT1, I-2,
CG13144, CG7402, CG7685, Srp9, Fim, Jra, sac, pug, CG4367, mTerf3, Cisd2, Atat, mldr, Vps60, Cyp28a5, CG33453, Gel, Prosalpha4T1, Cyp6a20, mRpL35, SerRS, CG15643, Plap, CG11300, Glyp,
phtm, Chchd2, wuho, melt, wash, CG12746, Cdc7, Ir60d, CG9084, rho-7, Vps33B, CG3368, CG14537, Trf4-2, CG10948, Taf13, CG14752, CG7168, Pgant9, CG8032, Tehao, ninaE, Galphao, CtBP, Mct1,
Ctl1, CG33469, CG16717, tapas, lwr, CG34202, Tom, CG33506, Rhau, Cdep, ics, CG3565, CG9222, MFS12, dpn, CG31689, CSN5, CG6908, CG9386, nbs, Ogdh, Hr38, Amt, CG1785, Mink,
ebd2, PGRP-LB, CheA84a, Rpn3, spartin, CG9184, Trm1, Sox14, CG13309, Mppe, CG8155, CG13708, CG8665, CG7950, Brd, Cht4, PXo, CG33340, Rrp5, Topors, CG4972, Prosalpha3, Sos, CG17724, CG30349,
Oscillin, CG31441, CG32071, Ppa, AsnS, CG7582, CG6294, PIG-Wb, CG4701, r-l, hkb, CG10631, Krn, CG3587, RpLP0-like, CG31342, CG7794, lush, Vps37B, CRMP, Mgstl, CG16888, PIG-O, MED19, Gk2,
tacc, CG6321, Ssl1, mRpL34, Toll-9, CG13409, CstF50, Raf, CG8545, CG1146, gammaCOP, ap, Mabi, MED18, Su(P), CG10513, CG34166, jbug, Ipo9, DnaJ-H, Ser12, Ilp3, Nhe2, CG9372, cathD,
CG30183, Tailor, Vps2, row, RabX5, CG11444, dpr11, ctrip, Sodh1, CG13575, edl, VGAT, ACXD, Tango10, CG15533, CG17027, Rgl, alpha-Man-Ic, CG10927, CREG, mld, CG11030, Slc45-1, Nepl17, Prosbeta5R1,
Esyt2, THADA, Myc, CG5913, CG12112, CG11018, FBgn0086901, RpL7-like, Pi3K68D, Oga, CG2790, CG30432, Grl36b, NaPi-III, egr, Dscam1, Ttc7, CG15456, CG17327, Acbp3, Nt5b, ptc, gcm, CG11151, Polr3F,
CG31347, CG6830, CG9578, CG4390, epsilonCOP, CtsK1, SerRS-m, Taf7, Cyp4g1, CG11912, CG9837, eIF3i, CG3032, pum, qkr58E-1, spn-F, CG17625, CG11670, yellow-f2, Lime, Liprin-alpha, kra, LamC, SmydA-8, CG10725,
RpS17, UGP, CG8209, mmy, eIF3j, Stam, Targ2, tal-1A, Tob, Pebp1, Asap, CG13073, jar, CG11362, Zif, mats, FBgn0263131, CG1440, asRNA:CR42254, Spc105R, CG8195, Lasp, CG8319, CG14564, PPO1,
FBgn0005592, FBgn0261241, Tmf, spel1, CG2680, Mtch, Bmcp, CG2736, CG4653, Prp19, Lmx1a, bin, Or43b, CG12155, CG14818, slx1, ais, CG1544, Syp, CG15673, myo, rdgB, Tollo, CG34293, IntS4,
stet, pio, CG2818, CG12971, CG31551, vri, CG11357, Nox, shep, Ptp61F, Cp38, tpr, CG7101, Cyp6u1, Dhdds, HnRNP-K, HmgZ, Klp67A, Snapin, link, CG12963, CG8034, Dhit, CG17982, CG3558,
CG15107, CG5569, CG13193, CG6179, CG11367, CG9133, CG34140, siz, CG13616, smo, CG5412, CG31198, Fife, CG9399, GCC88, Cys, Acp26Ab, Os-C, YME1L, miple2, CG14851, ND-B8, CG31191, CG32454, CG13056,
Tdc1, Mtap, CG33258, Nt5a, CG32407, CG17350, NitFhit, CG18336, CG4364, Rpn8, stum, CG14104, cbt, slbo, CG12951, CG14131, CG32277, ox, CG1602, CHKov1, FBgn0038220, CG1441, CG10177, CG15676, Vsx1,
Shawn, p47, cbc, FBgn0003328, CG16974, yellow-d2, Sk1, Cph, Doc2, CG10898, Spn43Aa, CG15701, CG5934, CG31099, CG12096, Sk2, CG6688, BomBc2, CG33169, CtsL3, CG33282, MESK2, CG43980, CG15439, CG4942,
key, Wdr24, Rab9, Sol1, Wwox, Paics, Unc-76, trsn, ohgt, CG1635, Oat, Targ1, CG7453, CG30099, CG11892, Gclm, lace, CG3213, Cdk8, bsk, btsz, CG33463, FBgn0031821, mRpS29, CG6432,
CG9286, Drak, Zip99C, hb, Ugalt, BHD, Rab32, wfs1, CG4935, CG9498, CG13436, CG31267, CG1806, CG34250, mesh, Dph3, SmD2, Sema1b, CG1578, CG1024, fog, Dph5, TFAM, NC2alpha, Doa,
Nprl3, Mrp4, His3.3B, CG11768, tex, Pgant35A, daw, CG5087, ssp6, CG34155, PMCA, Cdc50, Xe7, fh, Ahcy, Mvl, Ir76a, fsd, net, FBgn0260388, bigmax, anox, CG11029, GlcAT-P, Sema2a,
CG33116, brv1, Oatp26F, CG8654, CG14492, Smyd5, eIF3f2, CG42557, fand, CG5131, AstA-R2, CG5043, bisc, CG4229, CG33172, nht, teq, Zir, Ubx, CG15696, CG14230, CG12477, CG11841, Plod, Hmg-2,
CG13609, CG6664, CG17633, papi, Eglp2, CG34330, nkd, Rca1, Hnf4, eIF4E5, Cpr73D, Bx42, eEF1alpha2, Acer, CG7458, mRpL16, CG32944, CG3880, Ibf1, CG14262, CG3793, Bicra, dome, Mst85C, hry,
CG12895, shtd, tobi, CG32086, CG13728, und, Pu, CG6283, sisA, twit, CG1090, Atg16, dmrt93B, Traf6, CG5001, Wsck, CG15629, CG12374, sr, Pcyt2, CG6770, tral, Tab2, Bka, Naxd,
CG15358, Mctp, Taf11, Atxn7, CG16711, CG14990, CG8142, CG18266, CG8929, Epg5, ninaB, HEATR2, Spred, CG12171, Octbeta3R, msl-1, BCL7-like, Aef1, Gr32a, Kr-h1, alpha-Est5, Vps29, HSPC300, La, Gk1,
CG9933, pn, MYPT-75D, CG11891, CG17292, TfIIB, CG9018, CG10559, Elba2, Sf3b1, bun, LPCAT, CG11425, Uev1A, Upf3, CG30340, Iml1, UbcE2H, PH4alphaEFB, LManII, CG6295, Polr2L, CG13065, Dcp-1, Sec61alpha,
Acyp2, Osi4, Egm, Tdg, vn, PIG-M, MAN1, CG13998, Wdr33, alphaCOP, Pef, CG14341, app, gas, Faa, CG12698, Pde6, CG2909, CG18748, CG4607, CG42450, eRF3, CG42542, Ctr9, CG5707,
CG30375, COX5A, CG11638, stg, SERCA, CSN3, CG32267, Pop2, CG14841, CG13739, pix, unc-4, RfC4, Hip14, Dis3, DMAP1, EMC2A, narya, Dim1, CG14106, zen, Srlp, CG13226, CG4733, CG8960,
Sod2, CG30108, mRpL50, CG33964, CG7968, Ten-m, CG31041, CG4101, plx, CG14960, VhaAC45RP, CycK, CG10959, aurA, Rab23, CG33189, Lztr1, CG8300, CG12391, CG18259, CG7099, Dhc36C, Gbeta13F, CG3281, CG13465,
CG8281, CG43102, HP1c, CG8586, kto, FBgn0032276, CG32485, TRAM, Dsp1, Sys1, Ir68a, Vha100-1, beta-PheRS, dikar, CG14352, GstD11, l(3)neo38, Arfrp1, Psi, mino, CG14221, Best2, CG7484, CG17362, Usp5,
CG42637, Ufm1, RpS27, CG4702, Pex14, CG15408, Rh5, Prosbeta4, CG12219, SKIP, CG10462, nol, dib, CG11159, CG9119, CG7988, soti, CG43867, CG30377, CG17110, CG12496, p130CAS, Sgt1, esc, CG31176,
CG15908, Elp4, S-Lap4, PK1-R, FBgn0015393, CtsB, Obp19d, Nup107, CG14062, Cbp20, f, CG13924, fiz, MRP, GluRIIE, Drsl6, peb, Mdr49, mRpL36, Ran, CG14456, CG2964, CG15127, E5, mid,
CG9643, Cep97, Jhbp2, CG43755, dlg1, stmA, Asx, Edg84A, Cyp9b2, snRNP-U1-C, Cyp6g2, PpV, CG5080, RabX1, CG30022, His2Av, PTP-ER, Cpr, Atg1, Jon25Biii, IM18, bnk, Arfip, gwl, CG4461,
angel, Ak3, CG31087, Elp3, Mettl3, CG8136, CG31098, 14-3-3zeta, CG34117, caps, bbg, RpS25, mus101, Gapdh2, vret, gfzf, pic, Pih1D1, Invadolysin, CAP, CG6729, CG44838, IntS12, tyf, amos,
htk, BBS5, Dus2, rols, CG4511, t, CAHbeta, CG18180, FBgn0261606, CG12290, CG31230, CG6191, SC35, defl, Fkbp14, fax, Uba2, CG14280, corto, Ac76E, CG8003, en, CG12099, Der-1, CG5084,
CG7091, Pect, hppy, BNIP3, CG31886, CG34409, CG7059, CG10445, Rnf146, Arp1, Tl, Tango5, Ama, CG34195, Pis, Sirt6, CG3483, Eip74EF, Fdh, Bap60, BORCS6, CCHa2, CG30001, BckdhA, flap,
CG13912, lin, bap, RN-tre, l(2)37Bb, Msp300, CG6059, lawc, EndoG, Or85a, Rcd2, okr, Rab6, Chc, ergic53, tub, Mur18B, Hydr1, Pi4KIIalpha, Kap3, CG5439, BORCS5, Dpy-30L1, beat-IIIc, CG13097,
da, out, ana3, CG2991, px, Crag, zormin, RpS13, CG15019, CG31266, P5CS, CG13984, CG31075, hth, E(spl)m3-HLH, Ace, Tsr1, Trissin, Oseg2, CG3505, Mondo, Pif1, SdhAL, CG33635, CG11878,
dsh, Prosbeta5, Mms19, PheRS-m, CG6345, Alp5, RpS21, OstDelta, N, CG7786, sws, CG12025, Rho1, Gr28b, CG8389, CG7694, Tpst, CG32428, CG10731, stai, upSET, SmD3, CG4744, CG5910, agt,
RYa-R, CG5111, vnd, CG14073, Elys, CG13679, Wdr81, CalpA, CG10877, eyg, Rpp14a, CG15767, CG12811, CG7798, Cam, CG9967, dnt, CG30172, mRpS6, mRpL53, lov, SmydA-5, ine, Nbr, CG5958,
Spg7, Scsalpha2, FBgn0051713, Cep89, Rab10, l(2)37Cb, emp, inaD, CG11590, Ns2, Herc4, CG12065, gogo, Usp39, fru, sc, CG7916, Prosalpha6T, sigmar, Rpn6, CCT4, KP78a, Scox, CG14111, Pak,
CG13437, Cp110, Gle1, Sdc, Pez, CG10151, CG15888, CG5810, CG30076, serp, CG32808, CG8112, mars, Rpt5, gpp, mwh, Tbcb, CG3021, SsRbeta, CG34124, CG3698, Obp19a, Rbpn-5, Vm26Aa, ATPsynC,
HIPP1, FBgn0021818, CG32700, hrm, Tsp42Ei, CG2691, Idi, CG34005, O-fut2, CG12107, CG14408, klar, SmD1, pyd, NLaz, park, Arl5, CG32264, mrn, Ttc19, CG33722, CG17239, homer, Cyp6d2, Rcd4,
CG4360, ND-B14, CG17364, mst, Mfap1, CG8353, APP-BP1, Dref, raskol, Elba1, MAGE, Zip89B, Lis-1, Hph, CG3165, CG17328, CG7218, Targ3, Src42A, CDK2AP1, Zip48C, Akr1B, Vha16-1, mof, Cpr23B,
Dh44-R2, CG14435, Pmm2, TP53INP, ZnT41F, FBgn0050456, Neurochondrin, rin, CG2772, MFS16, HDAC3, Mst36Fa, CG1677, Ice2, CG13623, CG8230, Ski6, mRpS7, CG15269, Upf2, ApepP, Damm, Sas-4, dmrt11E, stck,
PpD3, att-ORFB, Spn88Eb, CG7131, Polr3C, CG13014, fus, ed, Mics1, Tsp42Eh, CG14562, spri, eIF3k, LanA, CG5592, rtet, wb, RalGPS, fid, Sardh, Tsp74F, CG2065, CG6763, CG13365, Hsp27,
Mcm2, CG15286, DCTN4-p62, rno, rost, PolQ, DPCoAC, CG31106, Cpr35B, CG42340, CG14689, mia, CG7054, Mid1, CG10077, CG7715, CG3222, COX7AL2, CG14694, CG14658, wntD, DnaJ-60, zld, CG3517, CG13678,
Treh, CG14053, CG31549, CG12237, Lfg, sug, Pk34A, CstF64, jagn, GalT1, Rtca, FBgn0039450, Sry-delta, CG5002, akirin, CG6153, Antp, CG32669, sba, CG7550, clt, l(3)72Dp, FBgn0029173, CG17598, miple1,
Taldo, NTPase, Dtd, MBD-like, ninaA, CG31174, Prx6b, CG1275, spz4, Rift, tj, CG5611, mtd, CG2533, FBgn0024332, CtsL1, CG31140, CG13949, CG7300, FBgn0267911, lncRNA:CR9162, coro, Usp15-31, Hr78, CG8675,
CG4617, CG42232, Cyp305a1, CG4586, lncRNA:CR31781, CG6497, cpx, c12.2, CG9171, CG4558, CG10550, CG15370, CG5292, CG2260, ND-B17.2, Gyc89Da, Grip84, CG10638, CG12402, RpS28-like, Spx, CG4849, a10, Pc, CG30015,
CG11076, CG10510, shg, FBgn0010575, CG43693, CG31275, CG4291, Wnt5, CG11426, CG15431, tank, CG1927, vsg, CG17249, CG5246, CG33673, Takl1, CG4554, TppII, CaMKII, AlaRS, CG6753, CG5916, Acsf2, nero,
CG8043, Syx6, Hap40, sloth2, ken, jigr1, CG8067, GlcT, CG4199, FBgn0035707, Rox8, Cchl, zfh2, CG9135, Sec13, CG18170, CG33465, Nepl15, Try29F, CG14933, CG11629, CG17404, Rcd-1, CG7856, CG7179,
CG9410, Osi1, Z600, fln, CG15529, CG14961, HipHop, CG44085, dmGlut, psq, Argk2, CG9953, mbc, CG8746, JTBR, Drp1, Klp59D, Trl, CG9130, CG8360, Dhc93AB, CG34298, CG1701, Tsp42Eq, Ugt36A1,
Dys, Mettl4, sim, Tim10, Ndfip, Spt20, CG13712, CG14881, Orai, Cont, Dyrk2, Ptpmeg, slp2, Vps24, Amun, CG17574, CG14570, CG12849, snk, CG10283, CG31937, srp, aralar1, Cpsf100, NK7.1,
Alp2, CG6026, GABPI, mdlc, CG9826, S-Lap3, Sox100B, Cdc37, Scgbeta, CG42558, Vta1, Ugt36E1, Ac3, rictor, CG43896, qtc, CG4839, FBgn0022246, Tcs4, CG14618, CG5323, CG15717, alph, Bre1, cyc,
FBgn0260441, Sema1a, E(spl)mgamma-HLH, CG8441, CG13114, Myo10A, CG42258, CG1812, mthl5, Lapsyn, stv, CG7369, D1, Mkp, Cyp311a1, CG30431, CG14606, CG13551, CG17134, CG13713, b6, CG17776, PGRP-LC, PolE4, CG13364,
CG16820, Sara, Met, CG2201, Fmr1, SMSr, aPKC, Rbf, CG9288, toy, Agpat3, CG5116, CG14720, ValRS, CG33995, Cpr57A, CG10561, CG10527, RnpS1, CG33721, sqd, CG18870, Smr, Nek2, CR31054,
Ugt303B3, Tis11, ctp, CG14322, CG8001, CG7252, Daao1, CG16825, CG2059, CG18265, RIC-3, CG42272, eEF1beta, CG34462, Neu2, Acsl, CG2321, CG8531, spag, dany, CG1246, bsh, boca, Miga, dop,
CG9641, prod, Rph, ppk20, CG14717, Brd8, ck, Lnk, Dad1, CG42671, IntS11, CG5399, CG4949, Alp12, CG14647, Pde11, FBgn0034496, Epp, CG6788, CG8562, Cp190, CG33490, CG14478, CG14797, btn,
CG12929, Cpr76Bd, FBgn0041161, ash1, Nop56, dco, SWIP, CaBP1, Gyc76C, Rpn13, CG8668, Exd2, CG8785, Not10, flw, Acox57D-p, FBXO11, upd2, Cals, firl, CG1161, CG4884, CG32486, smp-30, Hel25E,
Incenp, otk, Ubi-p63E, CG14949, ast, CG14839, hng3, CG4069, step, C3G, sima, meep, FBgn0022772, fok, CG31798, Eno, betaTry, CG14505, CG31468, neur, qkr58E-2, Socs44A, CG15536, gbb, Pvf1,
Nup93-2, CG5742, CG13029, Mal-A6, BBS9, CG31955, Bro, mEFTu2, l(2)k05819, wrd, FBgn0003732, TfIIEalpha, Ugt304A1, Acox57D-d, CG43894, Ucp4A, CG14118, aay, ATP7, Jon65Aiv, shams, Arp8, Sf3b3, Nepl18, Abd-B,
Hsc70-3, pyd3, mEFTs, spoon, CG14135, Tcs1, FBgn0019886, CG7519, mei-P26, CG33108, CG8851, CG7706, Zasp52, Tak1, Polr2K, Ktl, FBgn0261381, sala, Eps-15, CG10365, ClC-c, PIG-Q, ppk14, Galphai, CG13175,
CG4565, Acbp5, CG11168, l(3)76BDm, bbx, GM130, mAChR-C, CG17646, CG30289, dally, CG17816, erm, wapl, Ufsp2, Ntf-2, CG7514, IntS6, hoka, Tim9b, Rab5, CG32812, CG6712, CheA29a, CG6638, CG3176,
CG17141, fry, Usp47, CG8858, e(y)3, RpL22, Socs16D, nuf, Polr2I, CG33306, CG7148, Gyc88E, Rnf11, CG31710, Fum4, CG12231, TbCMF46, Sec61gamma, CG10055, CG11322, GstE14, lama, CycE, CG11899, Ac78C,
dl, Tep2, dsx, mRpL44, ry, Eip63E, CG17549, ss, CG7560, CG4332, Son, CG7881, ArfGAP1, vkg, Stip1, PGRP-LA, CG15209, Tim17a2, CG33170, CG7202, emc, RpS2, Cks85A, CG31272, CG12605,
Adgf-A2, Snap29, CenG1A, Slu7, caly, p, Hs3st-B, CG15382, CG12093, srw, Clp, CG14245, Adh, CG32137, Nepl19, CG10474, CG3511, CG12590, resilin, tbrd-2, comr, mahj, ClpX, Jon65Ai, CG13085,
Cht11, Ldh, vir, CG33333, Delta, Galk, Sap130, pdm3, CG34348, Slob, CG18530, bin3, stumps, CG9853, Hey, tst, Ir40a, fws, Strn-Mlck, CG7546, lok, Ppox, Acox3, Ube3a, D2hgdh,
Pph13, Ada3, GrlHz, aln, CG3700, ZnT63C, CG1523, CG1750, Ufc1, CR1075, coil, yellow-e3, hts, Fak, CG1371, Mtr4, CG30098, gt, IleRS-m, Svip, sens-2, CG31606, AcCoAS, CycB, b,
hale, CG9168, CG14419, CG3156, hop, CG12702, Polr2E, CG42375, Bap111, Tmem63, CG2841, CG8642, CG11788, Smn, unc-13, Papss, Spps, Psc, yellow-g, Vmat, hrg, CG14450, ps, Pka-C3, Rab4,
Kap-alpha1, mib2, Lac, CG6425, Vlet, Polr1B, CG18273, CG9391, CG13634, Dlic, RpL22-like, CG13427, Nnf1a, Nup50, pes, vari, wech, CG12288, ND-19, CG11674, Fip1, Nup98-96, lz, Amyrel, CG6015,
betaTub97EF, Cpr92F, CG12523, twi, CG13807, CG1907, mRpS31, sns, RpS15Aa, Hacd1, caup, pirk, prt, CG8850, CG31550, dx, alien, Cyp310a1, pen-2, CG15651, Muc30E, Pgi, CG4866, CG5446, Nha1,
CG15432, CG34284, sro, CG31224, Parg, CG11248, CG18659, ind, kud, edin, heph, Spn42Db, CG4174, POSH, CG10864, CG5003, CG12643, ringer, Ugt302C1, CG13599, Pex7, Ebp, CG10543, Sar1, Myo61F,
Ssrp, sta, CG2127, CG1213, CG14232, CG18135, Gr89a, Kr, CG42238, Sec71, CG18749, CAH7, CG32269, CG13670, CG17005, gish, CG42748, JhI-26, CG13196, axed, CG17712, CG5543, Pif1B, CG15130, CG13332,
Adgf-E, Graf, CG7824, Sox21a, CG33158, CG8861, Toll-6, CG17385, endos, CG3216, Sp1, CG14566, CG14757, Tmtc3, Act5C, SpdS, CG7646, Rad1, CG7222, Arglu1, CG30100, tld, Tsp, CG18585, PpD5,
asun, CG12177, Obp99a, Ptth, CG8788, CG42361, Cftr, Scr, Mtpbeta, Fatp3, CG32087, CNPYb, EMC1, CG5984, Mthfs, insb, alphaTry, pit, iav, PKD, Oatp58Da, Lint-O, lqf, Gr58a, insc,
FBgn0262742, nullo, Ppt2, ImpL1, lambdaTry, PGRP-SA, Vps13B, nau, CG13252, CG14621, s-cup, CG14502, heix, robo3, Gr58b, CG3732, CG12355, CG14676, CG13428, Wbp2, pont, croc, AP-2mu, NSD, CG14314,
yip7, Snx17, bves, sowah, Balat, gek, CG14937, CG42337, Prx2, CG42249, CG4743, na, Dyb, CG32834, sordd1, Gug, st, CG5196, CG13023, CG7730, CG18641, CG14005, CG11134, Sugb, PGRP-SC2,
ben, Ance-2, KP78b, Nin, CG11658, fray, Drep4, CG14718, Nmd3, CG13334, Phae2, Mrgn1, Ir51b, Ptp4E, AGO1, EMC2B, mahe, Rab39, swi2, Daxx, Prps, 128up, Acyp, GstD1, CG9932,
Con, Gr64d, Eo, spir, CG13743, CG12057, CG12986, Pdha, MBD-R2, ex, Atg10, CG10405, Noc2, Alp6, mri, CG42239, CG14480, CG33523, CG16775, Calx, tio, Tfb4, CG3104, Rae1, l(2)09851,
Egfr, Hrb27C, wdb, CG42486, mRpL3, Ssl2, CG8128, CG31705, ytr, CG13727, frj, vih, CG14739, CG18480, Ndae1, PGRP-LE, jing, CG5167, Golgin245, CG6650, Fas3, ADD1, CG7069, Fem-1, CG8924,
CG42381, CG5973, CG12241, nebu, Kpc2, PIG-U, Irbp18, Rai1, Ranbp16, ncd, CG34310, tum, Snoo, c11.1, CG7884, Ent2, eIF2Balpha, RpS6, Coq2, Ptr, Mettl5, CG31211, CG15710, jvl, Pi3K59F,
Ufl1, Gcn5, Cpr60D, Rab3GAP1, CG42565, Epac, CG32270, kay, CG8087, Fen1, IntS2, FIG4, SIDL, CG13398, CG13978, CG31704, CG7530, E(spl)m7-HLH, CG17570, hyx, Deaf1, PCNA, CG13613, CG10184, jub,
Arpc5, CG14455, Cul1, mAcon1, Cip4, Sgsh, Patsas, CG13689, CG3817, Inx2, CG12948, tsh, mei-38, CG3632, pico, CG30016, CG10347, Hrb98DE, wde, CR6434, CG17593, CG33137, CG15905, anne, Uros2,
Ets96B, Mkp3, CG32425, Bacc, Rm62, bs, CG11342, CG17928, Prosap, Arl1, Osi7, sn, pnr, eRF1, mRpL54, spaw, CG1607, CG31926, lic, CG33298, Ak1, Serinc, mi, Snx1, rdog,
CG6695, l(3)mbt, Rbcn-3A, CG1344, pyr, Ube4A, CG16972, tsr, ppk7, CG7953, pain, CG3092, Mec2, CG9394, CG31381, kis, ArgRS, CG14074, bel, CG14778, H15, TwdlQ, CG17224, CG3815, CG14406,
CG7084, CG14820, E2f2, CG14567, CG5359, Rab21, CG32295, CG42395, CG17002, CG18223, porin, CG31729, lncRNA:CR30055, sip1, CG42304, CG14440, toc, CG4707, por, uri, CG17807, Gr59f, GstE4, CG13766, CG10185,
CG12239, Spn43Ab, CG32767, CG11127, CG8369, Diap1, Dnali1, CG30389, CG8993, AOX3, fwd, CG6656, Bbd, GatA, c12.1, MED22, CG16964, Mul1, mRpS14, Tim17b1, CG7879, Atx-1, puml, CG4592, Gga

Transcription factor: cad (caudal)
